EC 1.14.20.1: deacetoxycephalosporin-C synthase (BRENDA) (part 3 of 5)

Goo, K.S.; Chua, C.S.; Sim, T.S. Relevant double mutations in bioengineered Streptomyces clavuligerus deacetoxycephalosporin C synthase result in higher binding specificities which improve penicillin bioconversion (2008), Appl. Environ. Microbiol., 74, 1167-1175.
Organisms: Streptomyces clavuligerus
Protein: cefE (P18548)
Substrates and products: ampicillin + 2-oxoglutarate + O2 -> ? + succinate + CO2; carbenicillin + 2-oxoglutarate + O2 -> ? + succinate + CO2; penicillin G + 2-oxoglutarate + O2 -> ? + succinate + CO2; phenethicillin + 2-oxoglutarate + O2 -> ? + succinate + CO2
KM: 0.05 mM for ampicillin (mutant C281Y7N304R, pH 7.4, 30°C); 0.11 mM for ampicillin (mutant V275I/N304R, pH 7.4, 30°C); 0.12 mM for ampicillin (mutant N304K/R306L, pH 7.4, 30°C); 0.13 mM for ampicillin (mutant C281Y/N304K, pH 7.4, 30°C); 0.15 mM for ampicillin (mutant C281Y/R306L, pH 7.4, 30°C); 0.19 mM for ampicillin (mutant N304R/R306L, pH 7.4, 30°C); 0.2 mM for ampicillin (mutant N304A/R306L, pH 7.4, 30°C); 0.21 mM for ampicillin (mutant C281Y/I305M, pH 7.4, 30°C); 0.26 mM for ampicillin (mutant N304R, pH 7.4, 30°C); 0.34 mM for ampicillin (mutant C281Y/N304L, pH 7.4, 30°C); 0.36 mM for ampicillin (mutant N304M/R306L, pH 7.4, 30°C); 0.38 mM for ampicillin (mutant C281Y/N304A, pH 7.4, 30°C); 0.38 mM for ampicillin (mutant V275I7N304K, pH 7.4, 30°C); 0.4 mM for ampicillin (mutant N304L/R306L, pH 7.4, 30°C); 0.51 mM for ampicillin (mutant V275I/R306L, pH 7.4, 30°C); 0.54 mM for ampicillin (mutant N304K, pH 7.4, 30°C); 0.68 mM for ampicillin (mutant V275I/N304A, pH 7.4, 30°C); 0.7 mM for ampicillin (mutant V275I/I305M, pH 7.4, 30°C); 0.8 mM for ampicillin (mutant C281Y/N304M, pH 7.4, 30°C); 1 mM for ampicillin (mutant I305M, pH 7.4, 30°C); 1.01 mM for ampicillin (mutant R306L, pH 7.4, 30°C); 1.02 mM for ampicillin (mutant C281Y, pH 7.4, 30°C); 1.04 mM for ampicillin (mutant V275I/N304L, pH 7.4, 30°C); 1.09 mM for ampicillin (mutant N304A, pH 7.4, 30°C); 1.2 mM for ampicillin (mutant C281Y/R307L, pH 7.4, 30°C); 1.35 mM for ampicillin (mutant C281F, pH 7.4, 30°C); 1.65 mM for ampicillin (mutant N304L, pH 7.4, 30°C); 3.41 mM for ampicillin (mutant V275I, pH 7.4, 30°C); 3.6 mM for ampicillin (mutant V275I/N304M, pH 7.4, 30°C); 4.26 mM for ampicillin (mutant V275L, pH 7.4, 30°C); 4.27 mM for ampicillin (mutant V275I/R307L, pH 7.4, 30°C); 5.12 mM for ampicillin (mutant N304M, pH 7.4, 30°C); 5.96 mM for ampicillin (mutant R307L, pH 7.4, 30°C); 6.94 mM for ampicillin (wild type, pH 7.4, 30°C)
kcat: 0.026 s-1 for ampicillin (mutant N304M/R306L, pH 7.4, 30°C); 0.029 s-1 for ampicillin (mutant N304L/R306L, pH 7.4, 30°C); 0.03 s-1 for ampicillin (mutant N304R/R306L, pH 7.4, 30°C); 0.032 s-1 for ampicillin (mutant V275L, pH 7.4, 30°C); 0.033 s-1 for ampicillin (mutant N304K/R306L, pH 7.4, 30°C); 0.034 s-1 for ampicillin (mutant N304A/R306L, pH 7.4, 30°C); 0.037 s-1 for ampicillin (mutant C281Y/R306L, pH 7.4, 30°C); 0.037 s-1 for ampicillin (mutant V275I/R306L, pH 7.4, 30°C); 0.038 s-1 for ampicillin (mutant N304K, pH 7.4, 30°C); 0.039 s-1 for ampicillin (mutant V275I/N304R, pH 7.4, 30°C); 0.04 s-1 for ampicillin (mutant N304A, pH 7.4, 30°C); 0.04 s-1 for ampicillin (mutant V275I7N304K, pH 7.4, 30°C); 0.041 s-1 for ampicillin (mutant N304L, pH 7.4, 30°C); 0.042 s-1 for ampicillin (mutant C281F, pH 7.4, 30°C); 0.042 s-1 for ampicillin (mutant V275I/N304A, pH 7.4, 30°C); 0.043 s-1 for ampicillin (mutant C281Y/N304L, pH 7.4, 30°C); 0.043 s-1 for ampicillin (mutant C281Y7N304R, pH 7.4, 30°C); 0.043 s-1 for ampicillin (mutant V275I/N304L, pH 7.4, 30°C); 0.044 s-1 for ampicillin (mutant C281Y, pH 7.4, 30°C); 0.044 s-1 for ampicillin (mutant V275I, pH 7.4, 30°C); 0.046 s-1 for ampicillin (mutant C281Y/N304K, pH 7.4, 30°C); 0.046 s-1 for ampicillin (mutant C281Y/R307L, pH 7.4, 30°C); 0.047 s-1 for ampicillin (mutant C281Y/N304M, pH 7.4, 30°C); 0.048 s-1 for ampicillin (mutant V275I/N304M, pH 7.4, 30°C); 0.049 s-1 for ampicillin (mutant V275I/R307L, pH 7.4, 30°C); 0.05 s-1 for ampicillin (mutant R306L, pH 7.4, 30°C); 0.05 s-1 for ampicillin (mutant R307L, pH 7.4, 30°C); 0.052 s-1 for ampicillin (mutant C281Y/N304A, pH 7.4, 30°C); 0.052 s-1 for ampicillin (mutant N304R, pH 7.4, 30°C); 0.054 s-1 for ampicillin (mutant N304M, pH 7.4, 30°C); 0.059 s-1 for ampicillin (wild type, pH 7.4, 30°C); 0.104 s-1 for ampicillin (mutant I305M, pH 7.4, 30°C); 0.105 s-1 for ampicillin (mutant V275I/I305M, pH 7.4, 30°C); 0.122 s-1 for ampicillin (mutant C281Y/I305M, pH 7.4, 30°C)
Specific activity: 0.76 µmol/min/mg (substrate carbenicillin, wild-type, pH 7.4, 30°C); 3.57 µmol/min/mg (substrate phenethicillin, wild-type, pH 7.4, 30°C); 5.67 µmol/min/mg (substrate ampicillin, wild-type, pH 7.4, 30°C); 6.72 µmol/min/mg (substrate penicillin G, wild-type, pH 7.4, 30°C)
Variants: C281F (substrate ampicillin, 191%, penicillin G, 264%, phenethicillin, 300%, and carbenicillin, 518% of wild-type activity); C281Y (substrate ampicillin, 166%, penicillin G, 251%, phenethicillin, 280%, and carbenicillin, 572% of wild-type activity); C281Y/I305M (substrate ampicillin, 491%, penicillin G, 495%, phenethicillin, 1109%, and carbenicillin, 1347% of wild-type activity); C281Y/N304A (substrate ampicillin, 294%, penicillin G, 383%, phenethicillin, 714%, and carbenicillin, 911% of wild-type activity); C281Y/N304K (substrate ampicillin, 376%, penicillin G, 428%, phenethicillin, 948%, and carbenicillin, 1180% of wild-type activity); C281Y/N304L (substrate ampicillin, 330%, penicillin G, 211%, phenethicillin, 471%, and carbenicillin, 1001% of wild-type activity); C281Y/N304M (substrate ampicillin, 225%, penicillin G, 277%, phenethicillin, 428%, and carbenicillin, 485% of wild-type activity); C281Y/N304R (substrate ampicillin, 430%, penicillin G, 441%, phenethicillin, 1041%, and carbenicillin, 1309% of wild-type activity); C281Y/R306L (substrate ampicillin, 394%, penicillin G, 191%, phenethicillin, 555%, and carbenicillin, 1010% of wild-type activity); C281Y/R307L (substrate ampicillin, 274%, penicillin G, 334%, phenethicillin, 520%, and carbenicillin, 786% of wild-type activity); I305M (substrate ampicillin, 313%, penicillin G, 234%, phenethicillin, 318%, and carbenicillin, 450% of wild-type activity); N304A (substrate ampicillin, 192%, penicillin G, 163%, phenethicillin, 163%, and carbenicillin, 242% of wild-type activity); N304A/R306L (substrate ampicillin, 214%, penicillin G, 114%, phenethicillin, 319%, and carbenicillin, 393% of wild-type activity); N304K (substrate ampicillin, 270%, penicillin G, 237%, phenethicillin, 211%, an carbenicillin, 404% of wild-type activity); N304K/R306L (substrate ampicillin, 245%, penicillin G, 80%, phenethicillin, 380%, and carbenicillin, 482% of wild-type activity); N304L (substrate ampicillin, 163%, penicillin G, 129%, phenethicillin, 173%, and carbenicillin, 235% of wild-type activity); N304L/R306L (substrate ampicillin, 145%, penicillin G, 40%, phenethicillin, 185%, and carbenicillin, 218% of wild-type activity); N304M (substrate ampicillin, 120%, penicillin G,92%, phenethicillin, 127%, and carbenicillin, 161% of wild-type activity); N304M/R306L (substrate ampicillin, 194%, penicillin G, 72%, phenethicillin, 245%, and carbenicillin, 232% of wild-type activity); N304R (substrate ampicillin, 346%, penicillin G, 263%, phenethicillin, 360%, and carbenicillin, 398% of wild-type activity); N304R/R306L (substrate ampicillin, 256%, penicillin G, 92%, phenethicillin, 344%, and carbenicillin, 514% of wild-type activity); R306L (substrate ampicillin, 186%, penicillin G, 105%, phenethicillin, 173%, and carbenicillin, 283% of wild-type activity); R307L (substrate ampicillin, 133%, penicillin G, 124%, phenethicillin, 122%, and carbenicillin, 108% of wild-type activity); V275I (substrate ampicillin, 129%, penicillin G, 157%, phenethicillin, 150%, and carbenicillin, 227% of wild-type activity); V275I/I305M (substrate ampicillin, 406%, penicillin G, 420%, phenethicillin, 685%, and carbenicillin, 1057% of wild-type activity); V275I/N304A (substrate ampicillin, 265%, penicillin G, 233%, phenethicillin, 330%, and carbenicillin,721% of wild-type activity); V275I/N304K (substrate ampicillin, 334%, penicillin G, 294%, phenethicillin, 635%, and carbenicillin, 867% of wild-type activity); V275I/N304L (substrate ampicillin, 225%, penicillin G, 141%, phenethicillin, 245%, and carbenicillin, 524% of wild-type activity); V275I/N304M (substrate ampicillin, 160%, penicillin G, 174%, phenethicillin, 261%, and carbenicillin, 230% of wild-type activity); V275I/N304R (substrate ampicillin, 360%, penicillin G, 381%, phenethicillin, 698%, and carbenicillin,814% of wild-type activity); V275I/R306L (substrate ampicillin, 343%, penicillin G, 168%, phenethicillin, 379%, and carbenicillin, 665% of wild-type activity)
Variants: V275I/R307L (substrate ampicillin, 172%, penicillin G, 169%, phenethicillin, 238%, and carbenicillin, 333% of wild-type activity); V275L (substrate ampicillin, 85%, penicillin G, 130%, phenethicillin, 99%, and carbenicillin, 113% of wild-type activity)

Cicero, G.; Carbonera, C.; Valegard, K.; Hajdu, J.; Andersson, I.; Ranghino, G. Study of the oxidative half-reaction catalyzed by a non-heme ferrous catalytic center by means of structural and computational methodologies (2007), Int. J. Quantum Chem., 107, 1514-1522.
Organisms: Streptomyces clavuligerus
Protein: cefE (P18548)
Reaction and mechanism: penicillin N + 2-oxoglutarate + O2 = deacetoxycephalosporin C + succinate + CO2 + H2O presence of a stable iron-peroxo intermediate in equilibrium with a more reactive ferryl species. Formation of CO2 as a leaving group by decarboxylation of 2-oxoglutarate. Substitution of CO2 by the penicillin substrate triggers the oxidation reaction in a booby-trap-like mechanism
Crystal structure: quantum mechanical calculations of the first part of the reaction based on the high-resolution structures of the active site and its complexes with ligands

Sim Goo, K.; Song Chua, C.; Sim, T.S. A complete library of amino acid alterations at R306 in Streptomyces clavuligerus deacetoxycephalosporin C synthase demonstrates its structural role in the ring-expansion activity (2008), Proteins, 70, 739-747.
Organisms: Streptomyces clavuligerus
Protein: cefE (P18548)
Substrates and products: ampicillin + 2-oxoglutarate + O2 -> ? + succinate + CO2; carbenicillin + 2-oxoglutarate + O2 -> ? + succinate + CO2; penicillin G + 2-oxoglutarate + O2 -> ? + succinate + CO2; phenethicillin + 2-oxoglutarate + O2 -> ? + succinate + CO2
KM: 7.23 mM for ampicillin (mutant R306M, 30°C); 8.33 mM for ampicillin (wild-type, 30°C); 9.11 mM for ampicillin (mutant R306I, 30°); 10.9 mM for ampicillin (mutant R306L, 30°C)
Specific activity: 6.41 µmol/min/mg (substrate ampicillin, wild-type, 30°C); 7.23 µmol/min/mg (substrate ampicillin, mutant R306M, 30°C); 9.11 µmol/min/mg (substrate ampicillin, mutant R306I, 30°); 10.9 µmol/min/mg (substrate ampicillin, mutant R306L, 30°C)
Variants: R306A (substrate ampicillin, 46%, penicillin G, 37%, phenethicillin, 30%, and carbenicillin, 27% of wild-type activity); R306C (substrate ampicillin, 18%, penicillin G, 13%, phenethicillin, 11%, of wild-type activity); R306D (substrate ampicillin, 8%, penicillin G, 4%, phenethicillin, 4%, of wild-type activity); R306E (substrate ampicillin, 8%, penicillin G, 7%, phenethicillin, 6%,of wild-type activity); R306F (substrate ampicillin, 55%, penicillin G, 41%, phenethicillin, 44%, and carbenicillin, 39% of wild-type activity); R306G (substrate ampicillin, 21%, penicillin G, 27%, phenethicillin, 19%, of wild-type activity); R306H (substrate ampicillin, 16%, penicillin G, 10%, phenethicillin, 8%, of wild-type activity); R306I (substrate ampicillin, 168%, penicillin G, 113%, phenethicillin, 149%, and carbenicillin, 167% of wild-type activity); R306K (substrate ampicillin, 50%, penicillin G, 53%, phenethicillin, 45%, and carbenicillin, 32% of wild-type activity); R306L (substrate ampicillin, 186%, penicillin G, 105%, phenethicillin, 173%, and carbenicillin, 283% of wild-type activity); R306M (substrate ampicillin, 113%, penicillin G, 102%, phenethicillin, 115%, and carbenicillin, 122% of wild-type activity); R306N (substrate ampicillin, 16%, penicillin G, 14%, phenethicillin, 12%, and carbenicillin, 16% of wild-type activity); R306P (no catalytic acitivity); R306Q (substrate ampicillin, 62%, penicillin G, 67%, phenethicillin, 54%, and carbenicillin, 62% of wild-type activity); R306S (substrate ampicillin, 39%, penicillin G, 37%, phenethicillin, 27%, and carbenicillin, 30% of wild-type activity); R306T (substrate ampicillin, 40%, penicillin G, 52%, phenethicillin, 32%, and carbenicillin, 34% of wild-type activity); R306V (substrate ampicillin, 34%, penicillin G, 28%, phenethicillin, 36%, and carbenicillin, 32% of wild-type activity); R306W (substrate ampicillin, 90%, penicillin G, 61%, phenethicillin, 82%, and carbenicillin, 83% of wild-type activity); R306Y (substrate ampicillin, 70%, penicillin G, 59%, phenethicillin, 61%, and carbenicillin, 60% of wild-type activity)
Cloning: expression as glutathione S-transferase fusion protein in Echerichia coli

Goo, K.S.; Chua, C.S.; Sim, T.S. Directed evolution and rational approaches to improving Streptomyces clavuligerus deacetoxycephalosporin C synthase for cephalosporin production (2009), J. Ind. Microbiol. Biotechnol., 36, 619-633.
Organisms: Streptomyces clavuligerus, Streptomyces clavuligerus NRRL 3585
Protein: cefE (P18548) [Streptomyces clavuligerus, Streptomyces clavuligerus NRRL 3585]
Natural substrates and products: (2S,5R,6R)-3,3-dimethyl-7-oxo-6-[(thiophen-2-ylacetyl)amino]-4-thia-1-azabicyclo[3.2.0]heptane-2-carboxylic acid + 2-oxoglutarate + O2 -> (6R,7R)-3-methyl-8-oxo-7-[(thiophen-2-ylacetyl)amino]-5-thia-1-azabicyclo[4.2.0]oct-2-ene-2-carboxylic acid + succinate + CO2 + H2O [Streptomyces clavuligerus]; acetyl-6-aminopenicillanic acid + 2-oxoglutarate + O2 -> 7-acetylaminodesacetoxycephalosporanic acid + succinate + CO2 + H2O [Streptomyces clavuligerus]; adipyl-6-aminopenicillanic acid + 2-oxoglutarate + O2 -> 7-adipylaminodesacetoxycephalosporanic acid + succinate + CO2 + H2O [Streptomyces clavuligerus, Streptomyces clavuligerus NRRL 3585]; amoxicillin + 2-oxoglutarate + O2 -> ? [Streptomyces clavuligerus, Streptomyces clavuligerus NRRL 3585]; ampicillin + 2-oxoglutarate + O2 -> ? [Streptomyces clavuligerus, Streptomyces clavuligerus NRRL 3585]; butyryl-6-aminopenicillanic acid + 2-oxoglutarate + O2 -> 7-butyrylaminocephalosporanic acid + succinate + CO2 + H2O [Streptomyces clavuligerus]; carbenicillin + 2-oxoglutarate + O2 -> ? [Streptomyces clavuligerus]; D-carboxymethylcysteinyl-6-aminopenicillanic acid + 2-oxoglutarate + O2 -> ? [Streptomyces clavuligerus]; decanoyl-6-aminopenicillanic acid + 2-oxoglutarate + O2 -> 7-decanoylaminodesacetoxycephalosporanic acid + succinate + CO2 + H2O [Streptomyces clavuligerus]; heptanoyl-6-aminopenicillanic acid + 2-oxoglutarate + O2 -> 7-heptanoylaminodesacetoxycephalosporanic acid + succinate + CO2 + H2O [Streptomyces clavuligerus]; hexanoyl-6-aminopenicillanic acid + 2-oxoglutarate + O2 -> 7-hexanoylaminodesacetoxycephalosporanic acid + succinate + CO2 + H2O [Streptomyces clavuligerus]; metampicillin + 2-oxoglutarate + O2 -> ? [Streptomyces clavuligerus]; enzyme is able to convert a wide range of penicillin substrates differing in their side chains, it is a member of 2-oxoglutarate-dependent dioxygenase protein family, the mechanism involves initial activation of the iron centre by 2-oxoglutarate binding followed by oxidative decarboxylation of 2-oxoglutarate to generate oxidizing ferryl species with succinate and carbon dioxide as by-products, succinate remains bound and stabilizes the reactive iron species until the substrate enters the active site, binding of penicillin to the reactive iron species via the sulfur group subsequently expels succinate and leads to oxidative ring expansion of the substrate [Streptomyces clavuligerus, Streptomyces clavuligerus NRRL 3585]; N-nonanoyl-6-aminopenicillanic acid + 2-oxoglutarate + O2 -> N7-nonanoyldeacetoxycephalosporin C + succinate + CO2 + H2O [Streptomyces clavuligerus]; N-octanoyl-6-aminopenicillanic acid + 2-oxoglutarate + O2 -> N7-octanoyldeacetoxycephalosporin C + succinate + CO2 + H2O [Streptomyces clavuligerus]; N-valeryl-6-aminopenicillanic acid + 2-oxoglutarate + O2 -> N7-pentanoyldeacetoxycephalosporin C + succinate + CO2 + H2O [Streptomyces clavuligerus]; penicillin F + 2-oxoglutarate + O2 -> 7-((3E)-hex-3-enoyl)aminocephalosporanic acid + succinate + CO2 + H2O [Streptomyces clavuligerus]; penicillin G + 2-oxoglutarate + O2 -> 7-phenylacetylaminocephalosporanic acid + succinate + CO2 + H2O (low catalytic effciency towards penicillin G) [Streptomyces clavuligerus]; penicillin mX + 2-oxoglutarate + O2 -> 7-[(3-hydroxyphenyl)acetyl]aminocephalosporanic acid + succinate + CO2 + H2O [Streptomyces clavuligerus]; penicillin N + 2-oxoglutarate + O2 -> deacetoxycephalosporin C + succinate + CO2 + H2O [Streptomyces clavuligerus, Streptomyces clavuligerus NRRL 3585]; penicillin V + 2-oxoglutarate + O2 -> ? [Streptomyces clavuligerus]; penicillin X + 2-oxoglutarate + O2 -> 7-[(4-hydroxyphenyl)acetyl]aminocephalosporanic acid + succinate + CO2 + H2O [Streptomyces clavuligerus]; phenethicillin + 2-oxoglutarate + O2 -> ? [Streptomyces clavuligerus]; ticarcillin + 2-oxoglutarate + O2 -> ? [Streptomyces clavuligerus]
Substrates and products: N-((thiophen-2-yl)acetyl)-6-aminopenicillanic acid + 2-oxoglutarate + O2 -> N-[(5R,6R)-3,3-dimethyl-2,7-dioxo-4-thia-1-azabicyclo[3.2.0]hept-6-yl]-2-(thiophen-2-yl)acetamide + succinate + CO2 + H2O [Streptomyces clavuligerus]; N-acetyl-6-aminopenicillanic acid + 2-oxoglutarate + O2 -> N-acetyldeacetoxycephalosporin C + succinate + CO2 + H2O [Streptomyces clavuligerus]; N-adipyl-6-aminopenicillanic acid + 2-oxoglutarate + O2 -> N-adipyldeacetoxycephalosporin C + succinate + CO2 + H2O [Streptomyces clavuligerus]; N-butyryl-6-aminopenicillanic acid + 2-oxoglutarate + O2 -> N-butyryldeacetoxycephalosporin C + succinate + CO2 + H2O [Streptomyces clavuligerus]; N-decanoyl-6-aminopenicillanic acid + 2-oxoglutarate + O2 -> N-decanoyldeacetoxycephalosporin C + succinate + CO2 + H2O [Streptomyces clavuligerus]; N-heptanoyl-6-aminopenicillanic acid + 2-oxoglutarate + O2 -> N-heptanoyldeacetoxycephalosporin C + succinate + CO2 + H2O [Streptomyces clavuligerus]; N-hexanoyl-6-aminopenicillanic acid + 2-oxoglutarate + O2 -> N-hexanoyldeacetoxycephalosporin C + succinate + CO2 + H2O [Streptomyces clavuligerus]; N-nonanoyl-6-aminopenicillanic acid + 2-oxoglutarate + O2 -> N-nonanoyldeacetoxycephalosporin C + succinate + CO2 + H2O [Streptomyces clavuligerus]; N-octanoyl-6-aminopenicillanic acid + 2-oxoglutarate + O2 -> N-octanoyldeacetoxycephalosporin C + succinate + CO2 + H2O [Streptomyces clavuligerus]; N-valeryl-6-aminopenicillanic acid + 2-oxoglutarate + O2 -> N-valeryldeacetoxycephalosporin C + succinate + CO2 + H2O [Streptomyces clavuligerus]
Metals and ions: Fe2+ (acts as cofactor, the iron-binding centre in this family of enzymes essentially provides versatility and flexibility in catalysing a variety of oxidative reactions that include desaturation, ring expansion, and hydroxylation) [Streptomyces clavuligerus]
Activators (+): Fe2+ (requires the Fe2+ as a cofactor) [Streptomyces clavuligerus]
KM: 0.014 mM for Penicillin N (wild type enzyme) [Streptomyces clavuligerus]; 0.014 mM for penicillin G (recombinant clone FF8 derived from gene shuffling) [Streptomyces clavuligerus]; 0.19 mM for penicillin G (mutant enzyme C155Y/Y184H/V275I/C281Y) [Streptomyces clavuligerus]; 0.22 mM for penicillin G (mutant enzyme N304K) [Streptomyces clavuligerus]; 0.25 mM for penicillin G (mutant enzyme V275I/I305M) [Streptomyces clavuligerus]; 0.66 mM for penicillin G (mutant enzyme I305L) [Streptomyces clavuligerus]; 0.68 mM for penicillin G (mutant enzyme C281Y) [Streptomyces clavuligerus]; 0.74 mM for penicillin G (mutant enzyme M737T) [Streptomyces clavuligerus]; 0.75 mM for penicillin G (mutant enzyme G79E) [Streptomyces clavuligerus]; 0.75 mM for penicillin G (mutant enzyme I305M) [Streptomyces clavuligerus]; 0.76 mM for penicillin G (mutant enzyme M188V) [Streptomyces clavuligerus]; 0.89 mM for penicillin G (wild type enzyme) [Streptomyces clavuligerus]; 0.95 mM for penicillin G (mutant enzyme Y184H) [Streptomyces clavuligerus]; 1.02 mM for penicillin G (mutant enzyme L277Q) [Streptomyces clavuligerus]; 1.36 mM for penicillin G (mutant enzyme T91A) [Streptomyces clavuligerus]; 1.39 mM for penicillin G (mutant enzyme H244Q) [Streptomyces clavuligerus]; 1.68 mM for penicillin G (mutant enzyme V275I) [Streptomyces clavuligerus]; 1.76 mM for penicillin G (mutant enzyme C155Y) [Streptomyces clavuligerus]; 2.58 mM for penicillin G (wild type enzyme) [Streptomyces clavuligerus]; 3.28 mM for acetyl-6-aminopenicillanic acid (wild type enzyme) [Streptomyces clavuligerus]; 4.86 mM for ampicillin (wild type enzyme) [Streptomyces clavuligerus]
kcat: 0.0297 s-1 for penicillin G (recombinant FF2 derived from gene shuffling) [Streptomyces clavuligerus]; 0.0315 s-1 for penicillin G (mutant enzyme G79E) [Streptomyces clavuligerus]; 0.0453 s-1 for penicillin G (wild type enzyme) [Streptomyces clavuligerus]; 0.0456 s-1 for penicillin G (mutant enzyme M188V) [Streptomyces clavuligerus]; 0.0476 s-1 for penicillin G (mutant enzyme C155Y) [Streptomyces clavuligerus]; 0.0502 s-1 for penicillin G (mutant enzyme V275I) [Streptomyces clavuligerus]; 0.0522 s-1 for penicillin G (mutant enzyme T91A) [Streptomyces clavuligerus]; 0.0564 s-1 for penicillin G (mutant enzyme N304K) [Streptomyces clavuligerus]; 0.06 s-1 for acetyl-6-aminopenicillanic acid (wild type enzyme) [Streptomyces clavuligerus]; 0.0627 s-1 for penicillin G (mutant enzyme M737T) [Streptomyces clavuligerus]; 0.0698 s-1 for penicillin G (mutant enzyme H244Q) [Streptomyces clavuligerus]; 0.0744 s-1 for penicillin G (mutant enzyme C281Y) [Streptomyces clavuligerus]; 0.0759 s-1 for penicillin G (mutant enzyme I305L) [Streptomyces clavuligerus]; 0.0798 s-1 for penicillin G (mutant enzyme Y184H) [Streptomyces clavuligerus]; 0.1036 s-1 for penicillin G (mutant enzyme L277Q) [Streptomyces clavuligerus]; 0.12 s-1 for ampicillin (wild type enzyme) [Streptomyces clavuligerus]; 0.1398 s-1 for penicillin G (mutant enzyme C155Y/Y184H/V275I/C281Y) [Streptomyces clavuligerus]; 0.1452 s-1 for penicillin G (mutant enzyme I305M) [Streptomyces clavuligerus]; 0.1458 s-1 for penicillin G (mutant enzyme V275I/I305M) [Streptomyces clavuligerus]; 0.307 s-1 for Penicillin N (wild type enzyme) [Streptomyces clavuligerus]
kcat/KM: 0.018 mM-1 s-1 for penicillin G (wild type enzyme) [Streptomyces clavuligerus]; 0.027 mM-1 s-1 for penicillin G (mutant enzyme C155Y) [Streptomyces clavuligerus]; 0.03 mM-1 s-1 for penicillin G (mutant enzyme V275I) [Streptomyces clavuligerus]; 0.038 mM-1 s-1 for penicillin G (mutant enzyme T91A) [Streptomyces clavuligerus]; 0.042 mM-1 s-1 for penicillin G (mutant enzyme G79E) [Streptomyces clavuligerus]; 0.05 mM-1 s-1 for penicillin G (mutant enzyme H244Q) [Streptomyces clavuligerus]; 0.06 mM-1 s-1 for penicillin G (mutant enzyme M188V) [Streptomyces clavuligerus]; 0.084 mM-1 s-1 for penicillin G (mutant enzyme Y184H) [Streptomyces clavuligerus]; 0.085 mM-1 s-1 for penicillin G (mutant enzyme M737T) [Streptomyces clavuligerus]; 0.102 mM-1 s-1 for penicillin G (mutant enzyme L277Q) [Streptomyces clavuligerus]; 0.109 mM-1 s-1 for penicillin G (mutant enzyme C281Y) [Streptomyces clavuligerus]; 0.115 mM-1 s-1 for penicillin G (mutant enzyme I305L) [Streptomyces clavuligerus]; 0.194 mM-1 s-1 for penicillin G (mutant enzyme I305M) [Streptomyces clavuligerus]; 0.256 mM-1 s-1 for penicillin G (mutant enzyme N304K) [Streptomyces clavuligerus]; 0.583 mM-1 s-1 for penicillin G (mutant enzyme V275I/I305M) [Streptomyces clavuligerus]; 0.736 mM-1 s-1 for penicillin G (mutant enzyme C155Y/Y184H/V275I/C281Y) [Streptomyces clavuligerus]
Specific activity: quaternary mutant (C155Y/Y184H/V275I/C281Y) with enhanced activity and without substrate inhibition [Streptomyces clavuligerus]; the activity of scDAOCS very much depends on the stability of the enzyme maintained by equilibrium in a pool of monomeric and trimeric forms of scDAOCS which can be disrupted by introduction of a relatively small His-tag at the N-terminus of the enzyme [Streptomyces clavuligerus]; to achieve optimum conditions for the conversion of penicillin to a cephalosporin, a reaction mixture containing 50 mM Tris-HCl (pH 7.4), 10 mM KCl, 10 mM MgSO4, 0.6 mM ascorbic acid, 0.8 mM ATP, 0.04 mM FeSO4, 0.6 mM 2-oxoglutarate, and 0.28 mM penicillin N is used for detection of the ring-expansion activity of DAOCS from Acremonium chrysogenum, DAOCS is unable to convert penicillin G and other penicillin N analogs under this optimum conditions described for penicillin N [Streptomyces clavuligerus]
Variants: C155Y (the mutant has 1.5fold increment in kcat/Km value when compared with the wild type enzyme) [Streptomyces clavuligerus]; C155Y/Y184H/V275I/C281Y (mutant with enhanced activity and without substrate inhibition) [Streptomyces clavuligerus]; C281Y (the mutant has 6.1fold increment in kcat/Km value when compared with the wild type enzyme) [Streptomyces clavuligerus]; C281Y/I305M (kcat/Km values of double-mutant scDAOCSs are higher than that of the wild-type enzyme for ampicillin conversion, improvement in the enzymes catalytic effciency (68fold increment)) [Streptomyces clavuligerus]; C281Y/N304R (kcat/Km values of double-mutant scDAOCSs are higher than that of the wild-type enzyme for ampicillin conversion, improvement in the enzymes catalytic effciency (101fold increment)) [Streptomyces clavuligerus]; G79E (the mutant has 2.3fold increment in kcat/Km value when compared with the wild type enzyme) [Streptomyces clavuligerus]; H244Q (the mutant has 2.8fold increment in kcat/Km value when compared with the wild type enzyme) [Streptomyces clavuligerus]; I305L (the mutant has 6.4fold increment in kcat/Km value when compared with the wild type enzyme) [Streptomyces clavuligerus]; I305M (the mutant has 10.8fold increment in kcat/Km value when compared with the wild type enzyme) [Streptomyces clavuligerus]; L277Q (the mutant has 5.7fold increment in kcat/Km value when compared with the wild type enzyme) [Streptomyces clavuligerus]; M188V (the mutant has 3.3fold increment in kcat/Km value when compared with the wild type enzyme) [Streptomyces clavuligerus]; M73T (the mutant has 4.7fold increment in kcat/Km value when compared with the wild type enzyme) [Streptomyces clavuligerus]; N304A (mutation is able to increase the activity of the enzyme) [Streptomyces clavuligerus]; N304K (the mutant has 14.2fold increment in kcat/Km value when compared with the wild type enzyme) [Streptomyces clavuligerus]; N304R (improvement of the substrate-binding affinity of the enzyme for ampicillin conversion) [Streptomyces clavuligerus]; R160L (mutation abolishes the activity of scDAOCS indicating the importance of these residue in binding the penicillin substrate) [Streptomyces clavuligerus]; R258L (mutant have the same catalytic activity as the R258Q mutant when 2-oxo-4-methylpentanoate is used as a co-substrate) [Streptomyces clavuligerus]; R258Q (mutation in scDAOCS almost abolishes the oxidation of both penicillin N and penicillin G, aliphatic 2-oxoacids (2-oxo-4-methylpentanoate and 2-oxo-3-methylbutanoate), which can not replace the function of 2-oxoglutarate for the wild-type enzyme, are able to rescue the catalytic activity of the R258Q mutant to the level observed for the wild-type enzyme) [Streptomyces clavuligerus]; R266L (mutation abolishes the activity of scDAOCS indicating the importance of these residue in binding the penicillin substrate) [Streptomyces clavuligerus]; R306I (replacement of R306 with amino acids structurally similar to leucine is able to improve the enzyme activity via hydrophobic interaction with the surrounding residues) [Streptomyces clavuligerus]; R306L (mutation improves the conversion activity of scDAOCS) [Streptomyces clavuligerus]; R306M (replacement of R306 with amino acids structurally similar to leucine is able to improve the enzyme activity via hydrophobic interaction with the surrounding residues) [Streptomyces clavuligerus]; R306P (loss of enzyme activity) [Streptomyces clavuligerus]; R74L (mutation abolishes the activity of scDAOCS indicating the importance of these residue in binding the penicillin substrate) [Streptomyces clavuligerus]; T91A (the mutant has 2.1fold increment in kcat/Km value when compared with the wild type enzyme) [Streptomyces clavuligerus]; V275I (the mutant has 1.7fold increment in kcat/Km value when compared with the wild type enzyme) [Streptomyces clavuligerus]; V275I/I305M (the mutant has 32.4fold increment in kcat/Km value when compared with the wild type enzyme) [Streptomyces clavuligerus]
Variants: Y184H (the mutant has 4.7fold increment in kcat/Km value when compared with the wild type enzyme) [Streptomyces clavuligerus]
Subunits: monomer (upon addition of Fe(II) and 2-oxoglutarate, scDAOCS dissociates into monomers, determined by gelfiltration and dynamic laser light scattering studies which reveal the existence of an equilibrium between the monomeric and trimeric scDAOCS in the absence of Fe2+) [Streptomyces clavuligerus]; trimer (native state, the C-terminus of one molecule (residues 308-311) penetrates the active site of its neighbouring molecule in a cyclical fashion) [Streptomyces clavuligerus]
Crystal structure: as apoprotein with N-terminal His tag, 2.3 A resolution [Streptomyces clavuligerus]; as apoprotein, 1.3 A resolution [Streptomyces clavuligerus]; crystallization of mutant delta R306, with Fe2+ and 2-oxoglutarate, 2.1 A resolution [Streptomyces clavuligerus]; crystallization of mutant delta R307A, with Fe2+, succinate and CO2, 1.96 A resolution [Streptomyces clavuligerus]; crystallization with 5-hydroxy-4-ketovaleric acid, 1.53 A resolution [Streptomyces clavuligerus]; crystallization with Fe(II) and succinate , 1.5 A resolution [Streptomyces clavuligerus]; crystallization with Fe(II) and deacetoxycephalosporin C, 1.7 A resolution [Streptomyces clavuligerus]; crystallization with Fe(II) and penicillin G, 1.6 A resolution [Streptomyces clavuligerus]; crystallization with Fe(II), 2-oxoglutarate and ampicillin, 1.5 A resolution [Streptomyces clavuligerus]; crystallization with Fe(II), 2-oxoglutarate and penicillin G, 1.7 A resolution [Streptomyces clavuligerus]; crystallization with Fe2+ and 2-oxoglutarate, 1.5 A resolution, the crystal structure of scDAOCS complexed with 2-oxoglutarate reveals that the 5-carboxylate of 2-oxoglutarate is stabilized by electrostatic interaction with the side chain of R258 [Streptomyces clavuligerus]; crystallization with Fe2+, 1.5 A resolution [Streptomyces clavuligerus]; R258Q mutant, crystallization with Fe(II) and alpha-keto-beta-methylbutanoate, 1.5 and 1.6 A resolution [Streptomyces clavuligerus]; with N-terminal His tag and Fe2+, 2.51 A resolution [Streptomyces clavuligerus]; with N-terminal His tag, crystallization with ampicillin and Fe2+, 2.7 A resolution [Streptomyces clavuligerus]; with N-terminal His tag, crystallization with deacetoxycephalosporin C and Fe2+, 3.0 A resolution [Streptomyces clavuligerus]
Cloning: cloning and heterologous expression in Escherichia coli, Streptomyces lividans, Penicillium chrysogenum, Pseudomonas putida and Pichia pastoris, using of commonly used glutathione S-transferase to express DAOCS as a fusion protein [Streptomyces clavuligerus]; expressed in Escherichia coli, Streptomyces lividans, Penicillium chrysogenum, Pseudomonas putida, and Pichia pastoris [Streptomyces clavuligerus]; the attempt to improve the activity of DAOCS by the directed evolution approach is probably the construction of hybrid DAOCS of Streptomyces clavuligerus and Nocardia lactamdurans using in-vivo homologous recombination [Streptomyces clavuligerus]
Purification: affinity chromatography [Streptomyces clavuligerus]
Application: medicine (antibiotic cephalosporin production) [Streptomyces clavuligerus]
Names used: DAOCS [Streptomyces clavuligerus]; deacetoxycephalosporin C synthase [Streptomyces clavuligerus]; scDAOCS [Streptomyces clavuligerus]